Curated chemical-gene interactions, Comparative Toxicogenomics Database
Organism: Gerbillinae

The compound affects the expression of mRNA:
- GFAP (PMID 1317493)

Compound: Pentobarbital (MeSH D010424)
